Action of wound healing and antitumor effect of AGE
The Healing Effect of Aged Garlic Extract on Acetic Acid and 5-Fluorouracil-Induced Oral Mucositis in Mice. Keisuke Kawasaki, et al. J Clin Med Res. 2025 Oct;17(10). PMC12591229, F5

Mechanism of action of wound healing and antitumor effect of AGE. (a) The first canonical pathway for tongue samples. The genes marked in pink showed up-regulated expression between these two groups: AA + 5-FU + AGE vs. AA + 5-FU. An enlarged view of the marked area (by a red square) is shown in (b). (b) These “pink” genes were up-regulated in AA + 5-FU + AGE group, which are related to the keratinization process. (c) Network 1. The part inside this red square is enlarged on the right side. It shows the activation of Akt and the subsequent aggregation of serine protease and kallikrein in AA + 5-FU + AGE group. (d) Network 3. The enlarged view of the red square area is shown on the right side. There was a noticeable aggregation of keratin-associated proteins in AA + 5-FU + AGE group. (e) The first canonical pathway for tumor samples. Up-regulated gene expression between the two groups (AA + 5-FU and AA + 5-FU + AGE) is shown by pink color. An enlarged view of the marked area (by a red square) is shown in (f). (f) BCR and TCR were up-regulated in AA + 5-FU + AGE group. (g) Network 2. The red square area is enlarged on the right side. Aggregation of BCR (BCR complex) and immunoglobulin was observed in AA + 5-FU + AGE group. 5-FU: 5-fluorouracil; AA: acetic acid; AGE: aged garlic extract; BCR: B-cell receptor; TCR: T-cell receptor

Text mining of the figure suggests these Homo sapiens genes: CD40LG, EPOR, IGK, IGHJ3, KRT83, KRT4, KRT74, KRT32, KRT81, KRTAP12-4, KRTAP4-9, KRTAP1-5, KRTAP2-1, KRTAP4-3, OTX1, KRTAP1-3, KRTAP12-2, KRTAP21-2, KRTAP26-1, KRTAP10-11, TNFRSF25, BCR, TMPRSS4, KLK10, TREX2, TMPRSS11A, KRTAP2-3
Text mining of the figure suggests these Mus musculus genes: Cd40lg, tor, Epor, Igk, Ighj3, Krt83, Krt4, Krt74, Krt32, Krt81, Krtap4-9, Krtap1-5, Otx1, Krtap1-3, Krtap26-1, Tnfrsf25, Bcr, Tmprss4, Klk10, Trex2, Tmprss11a
